Curated chemical-gene interactions, Comparative Toxicogenomics Database
Organism: Mus musculus

The compound results in increased activity of protein:
- Gpt (PMID 28095673)

Effects on cell and tissue processes:
- the compound results in decreased glutathione biosynthetic process, in Liver (PMID 28095673)
- the compound results in increased glutathione derivative biosynthetic process, in Liver (PMID 28095673)
- the compound results in increased glutathione derivative biosynthetic process, in Plasma (PMID 28095673)
- the compound results in increased L-aspartate:2-oxoglutarate aminotransferase activity, in Serum (PMID 28095673)
- the compound results in increased protein modification process, in Liver (PMID 28095673)

Compound: retrorsine (MeSH C003300)
